Discovery of cahuitamycins as biofilm inhibitors derived from a convergent biosynthetic pathway
Discovery of cahuitamycins as biofilm inhibitors derived from a convergent biosynthetic pathway. Sung Ryeol Park, et al. Nat Commun. 2016;7:10710. PMC4757757, F2

Organization of the bifurcated cahuitamycin (cah) gene cluster (a) and a proposed biosynthetic pathway of cahuitamycins 1–3 (b). Domain notation: A, adenylation; C, condensation; Cy, cyclization; E, epimerization; T, thiolation.
